Organism: Homo sapiens
Source: PhosphoSitePlus regulatory sites

Modified sites with a known effect (3):
- S25 phosphorylation: LGSETPSsPRAGQLL | domain TPP1 | function: molecular association, regulation; enzymatic activity, inhibited | process: cell cycle regulation | protein binding: TERT (induced) | note: shortened telomere length | PMID 23509301
- K147 ubiquitylation: QDLDVQKkLYDCLEE | function: protein stabilization; molecular association, regulation; intracellular localization | process: DNA repair, altered | protein binding: POT1 (induced) | note: induces telomere shortening and chromosome fusions via alternative NHEJ pathway | PMID 22101936
- S169 phosphorylation: SNAGLSLsQLLDEMR | function: molecular association, regulation | protein binding: TERT (induced) | note: telomerase recruitment, telomere length regulation | PMID 27396482

Protein: ACD (ACD shelterin complex subunit and telomerase recruitment factor)
Protein type: Adaptor/scaffold
UniProt: Q96AP0
